Loncastuximab (USAN)
KEGG drug D11333

## Properties
* Formula: C6394H9842N1698O2018S52
* Exact mass: 144364.5190
* Mol weight: 144454.21
* Type: Peptide Monoclonal antibody
* Sequence: (Heqvy chain) QVQLVQPGAE VVKPGASVKL SCKTSGYTFT SNWMHWVKQA PGQGLEWIGE IDPSDSYTNY NQNFQGKAKL TVDKSTSTAY MEVSSLRSDD TAVYYCARGS NPYYYAMDYW GQGTSVTVSS ASTKGPSVFP LAPSSKSTSG GTAALGCLVK DYFPEPVTVS WNSGALTSGV HTFPAVLQSS GLYSLSSVVT VPSSSLGTQT YICNVNHKPS NTKVDKKVEP KSCDKTHTCP PCPAPELLGG PSVFLFPPKP KDTLMISRTP EVTCVVVDVS HEDPEVKFNW YVDGVEVHNA KTKPREEQYN STYRVVSVLT VLHQDWLNGK EYKCKVSNKA LPAPIEKTIS KAKGQPREPQ VYTLPPSREE MTKNQVSLTC LVKGFYPSDI AVEWESNGQP ENNYKTTPPV LDSDGSFFLY SKLTVDKSRW QQGNVFSCSV MHEALHNHYT QKSLSLSPG (Light chain) EIVLTQSPAI MSASPGERVT MTCSASSGVN YMHWYQQKPG TSPRRWIYDT SKLASGVPAR FSGSGSGTSY SLTISSMEPE DAATYYCHQR GSYTFGGGTK LEIKRTVAAP SVFIFPPSDE QLKSGTASVV CLLNNFYPRE AKVQWKVDNA LQSGNSQESV TEQDSKDSTY SLSSTLTLSK ADYEKHKVYA CEVTHQGLSS PVTKSFNRGE C (Disulfide bridge: H22-H96, H147-H203, H223-L211, H229-H'229, H232-H'232, H264-H324, H370-H428, H'22-H'96, H'147-H'203, H'223-L'21, H'264-H'324, H'370-H'428, L23-L87, L131-L191, L'23-L'87, L'131-L'191)

## Efficacy
* Antineoplastic, Anti-CD19 antibody

## Targets
* CD19

## Pathways of the targets
* PI3K-Akt signaling pathway (hsa04151)
* Hematopoietic cell lineage (hsa04640)

## Classification
* Target-based classification of drugs > Cell surface molecules and ligands > Other cell surface molecules > CD molecules > CD19

## Comment
* Treatment of hematological cancers

## Cross-references
* CAS: 1875032-68-0
* PubChem: 384585311
